Acetic acid Drug Metabolism (SMP0130504, PW132172)

Organism: Homo sapiens
Category: Metabolite Pathway / Metabolic

Description
Acetic acid is a drug that is not metabolized by the human body as determined by current research and biotransformer analysis. Acetic acid passes through the liver and is then excreted from the body mainly through the kidney.

Proteins
Solute carrier organic anion transporter family member 1B1 (SLCO1B1, Q9Y6L6)

Compounds and other labels in the diagram
Acetic acid; Liver

References
PMID 29126136, PMID 10358072, PMID 10601278, PMID 10644574